Negative regulation of heterotrimeric GPCR signaling pathway (through G alpha s) ( GPCR signaling (cholera toxin) )

Organism: Homo sapiens
Source: INOH (Pathway Commons 12) MI0019606

PMID: 14734786

Steps:

(1) Binding
adenylate cyclase [integral component of plasma membrane] + G alpha i_GTP [plasma membrane] => adenylate cyclase:G alpha i_GTP [plasma membrane]
Where:
  adenylate cyclase: any of ADCY5, ADCY7, ADCY1, ADCY9, ADCY6, ADCY10, ADCY8, ADCY4, ADCY2, ADCY3
  G alpha i_GTP = complex of GTP, G alpha i
  G alpha i: any of GNAI1, GNAI2
  adenylate cyclase:G alpha i_GTP = complex of G alpha i_GTP, adenylate cyclase
PMID: 14734786

Members (12): ADCY1, ADCY10, ADCY2, ADCY3, ADCY4, ADCY5, ADCY6, ADCY7, ADCY8, ADCY9, GNAI1, GNAI2